Scn4b (MGI:MGI:2687406)
Organism: Mus musculus
Type: Gene Ontology causal activity model

Annotated activities:
- Scn4b acts causally upstream of or within sodium ion transmembrane transport (occurs in cerebellar granule cell) [mutant phenotype: PMID 20566860]
- Scn4b has voltage-gated sodium channel activity; occurs in cerebellar granule cell [direct assay: PMID 20566860]
Other statements:
- Scn4b (part of voltage-gated sodium channel complex (part of cerebellar granule cell)) [curator inference: PMID 20566860]